Organism: Saccharophagus degradans (strain 2-40 / ATCC 43961 / DSM 17024)

Sub-pathway: sulfite from sulfate
Step 1 of 3: Sulfate adenylyltransferase subunit 2, gene cysD (Sde_2145), UniProt Q21IS4, EC 2.7.7.4
  sulfate + ATP + H(+) = adenosine 5'-phosphosulfate + diphosphate [RHEA:18133]
  Evidence for the pathway: by sequence model
Step 1 of 3: Sulfate adenylyltransferase subunit 1, gene cysN (Sde_2143), UniProt Q21IS6, EC 2.7.7.4
  sulfate + ATP + H(+) = adenosine 5'-phosphosulfate + diphosphate [RHEA:18133]
  Function: With CysD forms the ATP sulfurylase (ATPS) that catalyzes the adenylation of sulfate producing adenosine 5'-phosphosulfate (APS) and diphosphate, the first enzymatic step in sulfur assimilation pathway. APS synthesis involves the formation of a high-energy phosphoric-sulfuric acid anhydride bond driven by GTP hydrolysis by CysN coupled to ATP hydrolysis by CysD.
  Evidence for the pathway: by sequence model

Pathway: hydrogen sulfide biosynthesis (sulfur metabolism) in Saccharophagus degradans (strain 2-40 / ATCC 43961 / DSM 17024).
